IMP biosynthesis via de novo pathway in Chloroherpeton thalassium (strain ATCC 35110 / GB-78)

Class: Purine metabolism

Sub-pathway: 5-amino-1-(5-phospho-D-ribosyl)imidazole-4-carboxamide from 5-amino-1-(5-phospho-D-ribosyl)imidazole-4-carboxylate
Step 1 of 2: Phosphoribosylaminoimidazole-succinocarboxamide synthase, gene purC (Ctha_1204), UniProt B3QYX5, EC 6.3.2.6
  5-amino-1-(5-phospho-D-ribosyl)imidazole-4-carboxylate + L-aspartate + ATP = (2S)-2-[5-amino-1-(5-phospho-beta-D-ribosyl)imidazole-4-carboxamido]succinate + ADP + phosphate + 2 H(+) [RHEA:22628]
  Evidence for the pathway: by sequence model

Sub-pathway: 5-formamido-1-(5-phospho-D-ribosyl)imidazole-4-carboxamide from 5-amino-1-(5-phospho-D-ribosyl)imidazole-4-carboxamide (10-formyl THF route)
Step 1 of 1: Bifunctional purine biosynthesis protein PurH, gene purH (Ctha_1548), UniProt B3QS62, EC 2.1.2.3, 3.5.4.10
  (6R)-10-formyltetrahydrofolate + 5-amino-1-(5-phospho-beta-D-ribosyl)imidazole-4-carboxamide = 5-formamido-1-(5-phospho-D-ribosyl)imidazole-4-carboxamide + (6S)-5,6,7,8-tetrahydrofolate [RHEA:22192]
  IMP + H2O = 5-formamido-1-(5-phospho-D-ribosyl)imidazole-4-carboxamide [RHEA:18445]
  Evidence for the pathway: by sequence model

Sub-pathway: IMP from 5-formamido-1-(5-phospho-D-ribosyl)imidazole-4-carboxamide
Step 1 of 1: Bifunctional purine biosynthesis protein PurH, gene purH (Ctha_1548), UniProt B3QS62, EC 2.1.2.3, 3.5.4.10
  (6R)-10-formyltetrahydrofolate + 5-amino-1-(5-phospho-beta-D-ribosyl)imidazole-4-carboxamide = 5-formamido-1-(5-phospho-D-ribosyl)imidazole-4-carboxamide + (6S)-5,6,7,8-tetrahydrofolate [RHEA:22192]
  IMP + H2O = 5-formamido-1-(5-phospho-D-ribosyl)imidazole-4-carboxamide [RHEA:18445]
  Evidence for the pathway: by sequence model
